A lipid-related gene of Mus musculus (LIPID MAPS Proteome Database).

GO function: N-acetyltransferase activity (IEA)
Domains: Acyl-CoA N-acyltransferase; GNAT domain

Name of this entry: Nat6, N-acetyltransferase 6 (Mus musculus).